Category: Alpha 1,4-glycosyltransferases
Organism: Homo sapiens
Source: HGNC, mainclass

Members (2):
- A4GALT, A4GNT